MNXR158534: Very-Long-Chain (3R)-3-Hydroxyacyl Coenzyme A Dehydratase

Reaction: (3S)-Hydroxy-Eicosa-Cis,Cis,Cis-11,14,17-Trienoyl Coenzyme A = (2E,11Z,14Z,17Z)-eicosatetraenoyl-CoA + H2O
Not balanced or not checked.
Compounds:
- (3S)-Hydroxy-Eicosa-Cis,Cis,Cis-11,14,17-Trienoyl Coenzyme A (MNXM1092222; biggM:M00086)
- (2E,11Z,14Z,17Z)-eicosatetraenoyl-CoA (MNXM1104951; chebi:76456), C41H62N7O17P3S, charge -4, SMILES CC/C=C\C/C=C\C/C=C\CCCCCCC/C=C/C(=O)SCCNC(=O)CCNC(=O)[C@H](O)C(C)(C)COP(=O)([O-])OP(=O)([O-])OC[C@H]1O[C@@H](N2C=NC3=C2N=CN=C3N)[C@H](O)[C@@H]1OP(=O)([O-])[O-]
- H2O (WATER; mnx:WATER), H2O, charge 0, SMILES [H]O[H]

The same reaction in each source database:
- BiGG HMR_2535 (Very-Long-Chain (3R)-3-Hydroxyacyl Coenzyme A Dehydratase): H2O H2O + Trans,Cis,Cis,Cis-2,11,14,17-Eicosatetraenoyl Coenzyme A = (3S)-Hydroxy-Eicosa-Cis,Cis,Cis-11,14,17-Trienoyl Coenzyme A
